BBSome complex
Organism: Drosophila melanogaster
Complex Portal accession: CPX-2747
Also called: BBS complex

The BBSome complex is thought to function as a coat complex required for sorting of specific membrane proteins to the primary cilia. The BBSome complex is required for ciliogenesis but is dispensable for centriolar satellite function. It is involved in the trafficking of membrane proteins to primary cilia and interacts with IFT-A and IFT-B complexes in the intraflagella transport system.

Gene Ontology: BBSome (GO:0034464); cilium (GO:0005929); cilium assembly (GO:0060271)

Components:
1. BBS4 (BBSome complex member BBS4 homolog, UniProt A1Z8E9)
2. Arl6 (UniProt A1ZBK9)
3. BBS9 (UniProt B7YZM8)
4. BBIP1 (UniProt E1JIG6)
5. BBS5 (UniProt Q9I7P3)
6. BBS8 (UniProt Q9VPP9)
7. BBS1 (UniProt Q9VS19)

Evidence: biological system reconstruction evidence based on inference from background scientific knowledge used in manual assertion (ECO:0005547)
References: PMID 23569277, PMID 15137945, PMID 26364750